A human gene variant entry

[Variations]
- mutations; OmimVar: 600682

[Networks]
- Efferocytosis (nt06535)

[Diseases]
- Monocarboxylate transporter 1 deficiency (H01248)
- Familial hyperinsulinemic hypoglycemia (H01267)

This variant is SLC16A1 mutation.
KEGG variant 6566v1, Homo sapiens
Type: Loss of function
Gene: SLC16A1  monocarboxylate transporter 1

[References]
- Otonkoski T et al. Physical exercise-induced hypoglycemia caused by failed silencing of monocarboxylate transporter 1 in pancreatic beta cells. Am J Hum Genet 81:467-74 (2007) doi:10.1086/520960
